Pathway figure: Androgens and Androgen Receptor in Human Bladder Cancer
Paper: The Role of Androgens and Androgen Receptor in Human Bladder Cancer. Elizabeth Martínez-Rojo, et al. Biomolecules. 2021 Apr;11(4):594. PMC8072960, F3
Possible Homo sapiens genes, matched automatically to the figure's text: EIF4E, MMP3, AR, CXCR2, CXCR1, JAK2, SRD5A2, MMP13, MMP1

Caption: Androgen receptor non-genomic signaling pathway in the progression of bladder cancer.
